Reaction: H2O2 + 4-Cresol <-> H2O + 4-Methylcatechol (SABIO-RK)

Agaricus bisporus: monophenol monooxygenase (EC 1.14.18.1), PPO2 (O42713). Source: Kinetic evaluation of catalase and peroxygenase activities of tyrosinase (PMID 15350140).
  H2O2 + 4-Cresol => H2O + 4-Methylcatechol; rate law Michaelis-Menten; pH 7, 25 °C; Vmax 5.2e-08 M s^-1, concentration(unknown compound) 1.35e-07 M, Km(4-Cresol) 0.00018 M, concentration(H2O2) 4.96e-05 M, concentration(4-Cresol) 0.000117 M
Armoracia rusticana: peroxidase (EC 1.11.1.7), PRXC1A (P00433), PRXC3 (P17180), PRXC1B (P15232), PRXC2 (P17179), PRXC1C (P15233). Source: Role of arginine 38 in horseradish peroxidase. A critical residue for substrate binding and catalysis (PMID 8626735).
  H2O2 + 4-Cresol => H2O + 4-Methylcatechol
  values for wildtype, pH 7.0, 25.0 °C: Km(H2O2) 0.0008 M, Km(4-Cresol) 0.0007 M, Km(H2O2) 0.0006 M, Km(4-Cresol) 0.0008 M, kcat(H2O2) 175 s^-1, kcat(4-Cresol) 175 s^-1, kcat(H2O2) 158 s^-1, kcat(4-Cresol) 158 s^-1
  values for mutant R38L, pH 7.0, 25.0 °C: Km(H2O2) 0.0086 M, Km(4-Cresol) 0.0115 M, kcat(H2O2) 18.9 s^-1, kcat(4-Cresol) 18.9 s^-1
Armoracia rusticana: peroxidase (EC 1.11.1.7), PRXC1A (P00433), PRXC3 (P17180), PRXC2 (P17179), PRXC1C (P15233), PRXC1B (P15232). Source: Role of arginine 38 in horseradish peroxidase. A critical residue for substrate binding and catalysis (PMID 8626735).
  4-Cresol + H2O2 => 4-Methylcatechol + H2O; pH 7, 25 °C; Km(4-Cresol) 0.0007 ± 0.0002 M, kcat 175 ± 10 s^-1, concentration(H2O2) 0 to 4e-06 M, concentration(unknown compound) 0 to 2e-06 M, Km(H2O2) 0.0008 ± 0.0001 M
Armoracia rusticana: peroxidase (EC 1.11.1.7), PRXC2 (P17179), PRXC1C (P15233), PRXC3 (P17180), PRXC1A (P00433), PRXC1B (P15232). Source: Role of arginine 38 in horseradish peroxidase. A critical residue for substrate binding and catalysis (PMID 8626735).
  4-Cresol + H2O2 => 4-Methylcatechol + H2O; recombinant; pH 7, 25 °C; Km(4-Cresol) 0.0008 ± 0.0002 M, kcat 158 ± 12 s^-1, Km(H2O2) 0.0006 ± 0.0002 M, concentration(unknown compound) 0 to 2e-06 M, concentration(H2O2) 0 to 4e-06 M